Glycan: (Gal)3 (GlcNAc)5 (LFuc)1 (Man)3 (Asn)1
KEGG glycan G10717

Properties:
Mass: 2135 (Asn)
Composition: (Gal)3 (GlcNAc)5 (LFuc)1 (Man)3 (Asn)1

Cross-references:
CCSD
GlyTouCan: G36523TZ
JCGGDB: JCGG-STR013031
